MNXR120741: gentamicin X2 methyltransferase

Reaction: S-adenosyl-L-homocysteine (MNXM1102167) + Methylcobalamin (MNXM727391) = Cbl (MNXM1104756) + S-adenosyl-L-methionine (MNXM1363767)
Mass and charge balanced.
Compounds:
- S-adenosyl-L-homocysteine (MNXM1102167; chebi:57856), C14H20N6O5S, charge 0, SMILES NC1=NC=NC2=C1N=CN2[C@@H]1O[C@H](CSCC[C@H]([NH3+])C(=O)[O-])[C@@H](O)[C@H]1O
- Methylcobalamin (MNXM727391; seedM:cpd12878), C63H90CoN13O14P, charge -1, SMILES CC1=C(C)C=C2C(=C1)N1C=[N+]2[C@H]2O[C@H](CO)[C@@H](OP(=O)([O-])O[C@H](C)CNC(=O)CC[C@@]3(C)C4=C(C)C5=[N+]6C(=CC7=C(CCC(N)=O)[C@](C)(CC(N)=O)C8=C(C)C9=[N+]%10[C@@](C)([C@@H]([C@@H]3CC(N)=O)N4[Co-3]16%10(C)N78)[C@@](C)(CC(N)=O)[C@@H]9CCC(N)=O)C(C)(C)[C@@H]5CCC(N)=O)[C@H]2O
- Cbl (MNXM1104756; seedM:cpd00635), C62H87CoN13O14P, charge -2, SMILES CC1=C(C)C=C2C(=C1)N1C=[N+]2[C@H]2O[C@H](CO)[C@@H](OP(=O)([O-])O[C@H](C)CNC(=O)CC[C@@]3(C)C4=C(C)C5=[N+]6C(=CC7=C(CCC(N)=O)[C@](C)(CC(N)=O)C8=C(C)C9=[N+]%10[C@@](C)([C@@H]([C@@H]3CC(N)=O)N4[Co-4]16%10N78)[C@@](C)(CC(N)=O)[C@@H]9CCC(N)=O)C(C)(C)[C@@H]5CCC(N)=O)[C@H]2O
- S-adenosyl-L-methionine (MNXM1363767; chebi:59789), C15H23N6O5S, charge 1, SMILES C[S+](CC[C@H]([NH3+])C(=O)[O-])C[C@H]1O[C@@H](N2C=NC3=C2N=CN=C3N)[C@H](O)[C@@H]1O
EC numbers: 2.1.1; 2.1.1.390 (gentamicin X2 methyltransferase)

The same reaction in each source database:
- KEGG R13182: S-Adenosyl-L-methionine + Cob(I)alamin <=> S-Adenosyl-L-homocysteine + Methylcobalamin
- MetaCyc RXN-17200: S-adenosyl-L-methionine + cob(I)alamin => methylcob(III)alamin + S-adenosyl-L-homocysteine
- Rhea 76295: cob(I)alamin + S-adenosyl-L-methionine = methylcob(III)alamin + S-adenosyl-L-homocysteine
- ModelSEED rxn42513: S-Adenosyl-L-methionine + Cbl = S-Adenosyl-homocysteine + Methylcobalamin
